Bromophos-ethyl
KEGG compound C18966

Properties:
Formula: C10H12BrCl2O3PS
Exact mass: 391.8805
Mol weight: 394.0492

Classification:
Pesticides > Obsolete pesticides > Insecticides > Organophosphorus insecticides

Cross-references:
CAS: 4824-78-6
PubChem: 124489638
ChEBI: 82105
